L-asparagine degradation I

Organisms with evidence: Dickeya chrysanthemi, Escherichia coli K-12 substr. MG1655, Hordeum vulgare, Lupinus albus, Neonectria obtusispora, Pectobacterium carotovorum, Pisum sativum, Thermus thermophilus, Vicia faba, Zea mays
Source: MetaCyc

Identifier: ASPARAGINE-DEG1-PWY
Pathway class: L-asparagine Degradation
Part of: L-asparagine degradation III (mammalian)
Expected taxonomic range: Viridiplantae; Fungi; Metazoa; Archaea; Bacteria
References: PMID 7772845, 15951039, 2080924, 8026756, 8012291, 15735339, 8590375

Summary:
General Background

L-Asparagine is hydrolyzed to L-aspartate and ammonia by the enzyme asparaginase [Voet04]. The enzyme has been characterized from diverse sources, including bacteria, archaea [PMID 15735339], fungi [PMID 8026756, 7772845, 2080924], ciliates [PMID 8012291] and plants [Sodek80]. It has also been characterized from the liver and serum of guinea pigs [PMID 8590375].

The enzyme has anti-tumor activity and purified L-asparaginase from Escherichia coli K-12 and Dickeya chrysanthemi have been used clinically to treat lymphoblastic leukemia and lymphosarcoma (in [PMID 15951039]). The enzyme from some species contains glutaminase activity, believed to cause clinical side-effects. Enzyme preparations from species with decreased glutaminase activity, such as Pectobacterium carotovorum (previously known as Erwinia carotovora) have been characterized as potential therapeutics [PMID 15951039].

Asparagine Degradation in Plants

Asparagine is the first amino acid discovered in plants, where it is the major nitrogen transport and storage compound. Asparagine is metabolized in plants in two routes, either via asparaginase (this pathway|) or via asparagine aminotransferase (see L-asparagine degradation II). Studies in pea suggested that the predominant route differs in different tissues. The asparaginase pathway predominates in seeds, whereas the aminotransferase pathway predominates in leaves [Ireland81].

In the asparaginase pathway, as depicted here, asparagine is deaminated to release aspartate and ammonia. The liberated ammonia is reassimilated and utilized for synthesis of all nitrogen containing compounds of the cell and in particular the amino acids. There is no evidence that aspartate is metabolized further in plants.

Reaction steps:
1. L-asparagine + H2O => L-aspartate + ammonium (EC 3.5.1.38, 3.5.1.1; ASPARAGHYD-RXN)
   enzyme: L-asparaginase, gene not recorded (protein isoaspartyl peptidase/L-asparaginase alpha chain + isoaspartyl peptidase/L-asparaginase beta chain)
   enzyme: L-asparaginase [Homo sapiens], encoded by ASPG (Q86U10), ASRGL1
   enzyme: L-asparaginase, gene not recorded (protein L-asparaginase subunit); inhibited by D-asparagine (competitive), L-aspartate (competitive)
   enzyme: L-asparaginase, gene not recorded (protein L-asparaginase subunit); activated by hydrogen cyanide, L-histidine, L-cysteine, glutathione, phosphate, EDTA, iodide; inhibited by Zn2+, Cu2+, D-asparagine, iodoacetamide, Ni2+, Hg2+, p-chloromercuribenzoate, Fe2+
   enzyme: L-asparaginase [Escherichia coli], encoded by ansA (b1767); activated by L-asparagine (allosteric); inhibited by 5-diazo-4-oxo-norvaline (competitive); located in cytosol
   enzyme: asparaginase, gene not recorded; cofactors: K+; activated by Na+, Rb+; inhibited by bromide, ammonia, L-aspartate, Hg2+
   enzyme: asparaginase, gene not recorded (protein α cleavage product of IaaA + β cleavage product of IaaA)
   enzyme: L-asparaginase [Pectobacterium carotovorum], encoded by ansB1 (Q6Q4F4)
   enzyme: asparaginase [Escherichia coli], encoded by ansB (b2957); inhibited by L-aspartate (competitive); located in periplasm (sensu Gram-negative Bacteria)
   enzyme: L-asparaginase [Escherichia coli], encoded by iaaA

Genes (6): ASPG, ansA, ansB1, ansB, ASRGL1, iaaA
